# Cbl-Cd2ap-Flt1 complex
Organism: Mus musculus
Source: CORUM 5.0

Subunits:
- Cbl
- Cd2ap
- Flt1